Organism: Azoarcus sp. EbN1
Source: RegPrecise 3
Regulator type: RNA regulatory element
Size: 2 genes in 1 operons
Method: comparative genomics reconstruction; positions are relative to the first gene's start codon

Regulated operons:
- thiD-thiC. Element: CAGCTCGTTGGGGGT... at -146 (score 62). Genes: thiD (ebA1711): Phosphomethylpyrimidine kinase (EC 2.7.4.7); thiC (ebA1712): Thiamin biosynthesis protein ThiC.

Regulon: TPP regulon
Biological process: Thiamine biosynthesis
Effector: Thiamine pyrophosphate
Regulator family: RF00059
Regulog: TPP - Various betaproteobacteria
